The Plasma Membrane Repair (PMR) Family (TC 8.A.210)
====================================================

Transporter Classification Database family. Class 8: Accessory Factors Involved in Transport; subclass 8.A: Auxiliary transport proteins.

The Plasma Membrane Repair (PMR) Family Some pathogens produce pore-forming toxins (PFTs) that disrupt the plasma membrane (PM) integrity by forming transmembrane pores. High PFT concentrations cause massive damage leading to cell death and facilitating infection. Sub-lytic PFT doses activate repair mechanisms to restore PM integrity, support cell survival, and limit disease. Shedding of extracellular vesicles (EVs) is one mechanism to eliminate PFT pores and restore PM integrity. Alves et al. 2022 showed that cholesterol-dependent cytolysins (CDCs; TC# 1.C.12) are at least partially eliminated through EV release, and proteins important for PM repair are included in EVs shed by cells during repair. To identify new PM repair proteins, Alves et al. 2022 collected EVs released by cells challenged with sub-lytic doses of two different bacterial CDCs, listeriolysin O and pneumolysin and determined the EV proteomic repertoire by LC-MS/MS. Intoxicated cells release similar EVs irrespectively of the CDC used but released more and larger EVs than non-intoxicated cells. A cluster of 70 proteins, including calcium-binding proteins, molecular chaperones, cytoskeletal scaffold proteins and membrane trafficking proteins, was detected, enriched in EVs collected from intoxicated cells. While some of these proteins have well-characterized roles in repair, the involvement of others is not known. Copine-1 and Copine-3 proteins, abundantly detected in EVs released by intoxicated cells, are required for efficient repair of CDC-induced PM damage. New proteins potentially involved in PM repair were described, and they gave new insights into common mechanisms and machinery engaged by cells in response to PM damage (Alves et al. 2022).